go
Organism: Homo sapiens
Source: Lambert2018, flag

Members (1326):
- ABRA, ACOD1, ADAM8, ADGRG3, AEBP1, AFF1, AFF4, AGT, AHR, AIM2, AIRE, AKNA, AKT1, ALK, ALX1, AMH, ANKRD30A, ANXA3, ANXA4, ARHGAP35, ARHGEF2, ARHGEF5, ARID3A, ARID3B, ARID3C, ARID4A, ARID5B, ARNT, ARNT2, ARRB1, ARRB2, ARX, ASCL1, ASCL2, ASCL5, ATF1, ATF2, ATF3, ATF4, ATF5, ATF6, ATF7, ATOH1, ATOH8, BACH1, BACH2, BARHL1, BARHL2, BARX1, BARX2
- BATF, BATF2, BATF3, BCL10, BCL11A, BCL11B, BCL6, BEX1, BHLHE22, BHLHE40, BHLHE41, BLZF1, BMAL1, BMAL2, BMP7, BMPR1A, BNC1, BRD8, BRMS1, BSX, BTAF1, BTBD8, BTK, BTRC, BUD31, C3orf33, CACTIN, CAMK1D, CAMK2A, CAMTA1, CAMTA2, CAPN15, CAPN3, CARD11, CARD14, CARF, CAT, CBFA2T2, CBFB, CBL, CC2D1A, CC2D1B, CD40, CD40LG, CDC5L, CDK5RAP3, CDKN2A, CDX1, CDX2, CDX4
- CEBPA, CEBPB, CEBPE, CEBPG, CEBPZ, CELF3, CFLAR, CGGBP1, CHCHD3, CHP1, CHUK, CIB1, CIR1, CITED1, CITED2, CLOCK, CLU, CMKLR1, CNBP, CNOT7, CNOT8, COMMD1, COMMD6, COMMD7, CREB1, CREB3L1, CREB3L3, CREB5, CREBBP, CREBL2, CREBZF, CRTC1, CRTC2, CRTC3, CRX, CSRNP1, CSRNP2, CSRNP3, CTCF, CTCFL, CTH, CTNNB1, CTNNBIP1, CYLD, CYP1B1, CYTL1, DAB2IP, DACH2, DAP, DBP
- DDIT3, DDN, DDR2, DDRGK1, DLX2, DLX3, DLX4, DLX5, DMBX1, DMRT1, DMRT2, DMRT3, DMRTA1, DMRTA2, DMRTB1, DMRTC1, DMRTC2, DMTF1, DRAP1, DVL2, E2F1, E2F2, E2F3, E2F4, E2F5, E2F7, E2F8, E4F1, EAF2, EBF1, EBF2, EBF3, EBF4, EDA, EDA2R, EDN1, EGLN1, EGR1, EGR2, EGR3, EGR4, EHF, EIF2AK2, EIF2AK4, ELF1, ELF2, ELF3, ELF4, ELF5, ELK1
- ELK3, ELK4, EN1, EP300, EPAS1, EPHA5, EPM2AIP1, ERBIN, ERC1, ERF, ERG, ESR1, ESR2, ESRRA, ESRRB, ESX1, ETS1, ETS2, ETV1, ETV2, ETV3, ETV3L, ETV4, ETV5, ETV6, ETV7, EVX1, FAM200A, FAM200B, FAM200C, FANCA, FANCD2, FER, FEV, FEZF1, FEZF2, FLI1, FLNA, FOS, FOSB, FOSL1, FOSL2, FOXA1, FOXA2, FOXA3, FOXB1, FOXB2, FOXC1, FOXC2, FOXD1
- FOXD2, FOXD3, FOXD4, FOXD4L1, FOXD4L3, FOXD4L4, FOXD4L5, FOXD4L6, FOXE1, FOXE3, FOXF1, FOXF2, FOXG1, FOXH1, FOXI1, FOXI2, FOXI3, FOXJ1, FOXJ2, FOXJ3, FOXK1, FOXK2, FOXL1, FOXL2, FOXM1, FOXN1, FOXN2, FOXN3, FOXN4, FOXO1, FOXO3, FOXO4, FOXO6, FOXP1, FOXP2, FOXP3, FOXP4, FOXQ1, FOXR1, FOXR2, FOXS1, FUBP1, FUBP3, FZD1, FZD2, FZD4, FZD6, GABPA, GABPB1, GABPB2
- GAS6, GAS7, GATA1, GATA2, GATA3, GATA4, GATA5, GATA6, GBX2, GCFC2, GCM1, GCM2, GFI1, GLI2, GLI3, GLI4, GLMP, GOLGB1, GPBP1, GPBP1L1, GPER1, GRHL1, GRHL2, GRHL3, GSC2, GTF2A2, GTF2H2, GTF2H3, GTF2I, GTF2IRD1, GTF2IRD2B, GZF1, HAND1, HAND2, HAVCR2, HCFC1, HCK, HDAC1, HDAC2, HDAC4, HDAC5, HELT, HES1, HES5, HES6, HEY1, HEY2, HEYL, HHEX, HIC1
- HIF1A, HIF3A, HINFP, HIPK2, HIRA, HIVEP2, HIVEP3, HLF, HMG20A, HMGA1, HMGA2, HMGB1, HMGB2, HMOX1, HNF1B, HNF4A, HNF4G, HNRNPAB, HNRNPK, HOMEZ, HOXA10, HOXA5, HOXA6, HOXA7, HOXB7, HOXC11, HOXC5, HOXD10, HOXD13, HOXD8, HOXD9, HR, HSF1, HSF2, HSF4, HSPA1A, ICAM1, ID1, ID2, ID3, IFI16, IKBKB, IKBKG, IKZF1, IKZF2, IKZF3, IKZF4, IKZF5, IL10, IL1B
- IL1RAP, IL4, IL5, IL6, INS, INSM1, IRAK1, IRAK2, IRAK3, IRF1, IRF2, IRF4, IRF6, IRF7, IRF8, IRF9, ISX, ITCH, ITGB2, IZUMO2, JAK2, JDP2, JMY, JUN, JUNB, JUND, JUP, KDM1A, KDM3A, KDM5A, KDM5B, KEAP1, KIAA1958, KIT, KLF1, KLF10, KLF11, KLF12, KLF15, KLF16, KLF17, KLF2, KLF3, KLF5, KLF7, KLF9, KMT2A, KMT2B, KRAS, KRBOX1
- L3MBTL4, LEF1, LGALS9, LHX6, LMO2, LMO4, LMX1B, LRP5, LRP6, LRP8, LRRFIP1, LTF, LYL1, LZTR1, LZTS1, MAD2L2, MAF, MAFA, MAFB, MAFF, MAFG, MAFK, MALT1, MAML3, MAP2K5, MAP3K10, MAP3K13, MAP3K7, MAPK1, MAPK10, MAPK11, MAPK14, MAPK3, MAPK8, MAPK9, MAVS, MAX, MBTPS2, MECOM, MED1, MED13, MEF2B, MEF2C, MEF2D, MEIS2, MEN1, MEOX1, MEOX2, MESP1, MID2
- MIDEAS, MITF, MIXL1, MLLT10, MLX, MLXIP, MLXIPL, MNT, MNX1, MRTFA, MSC, MSGN1, MSRB2, MTDH, MTF1, MTPN, MXD1, MYB, MYBL1, MYBL2, MYC, MYCN, MYD88, MYEF2, MYF5, MYF6, MYNN, MYOCD, MYOD1, MYOG, MYPOP, MYRFL, MYT1, MZF1, NACC2, NANOG, NDN, NDP, NEUROD1, NEUROD2, NEUROD6, NEUROG1, NEUROG2, NEUROG3, NFAM1, NFAT5, NFATC1, NFATC2, NFATC3, NFATC4
- NFE2, NFE2L1, NFE2L2, NFE2L3, NFIA, NFIB, NFIC, NFIL3, NFIX, NFKB1, NFKB2, NFKBIA, NFKBIB, NFKBID, NFX1, NFXL1, NFYA, NFYB, NFYC, NHLH1, NHLH2, NKX2-1, NKX2-2, NKX2-5, NKX2-6, NKX2-8, NKX3-1, NKX6-1, NKX6-2, NLRC3, NLRC4, NLRC5, NLRP12, NLRP2B, NLRP3, NOBOX, NOCT, NOD1, NOD2, NODAL, NPAS1, NPAS2, NPAS3, NPAS4, NPM1, NR0B1, NR0B2, NR1D1, NR1H2, NR1H3
- NR1H4, NR1I3, NR2C2, NR2E3, NR2F1, NR2F2, NR2F6, NR3C1, NR4A1, NR4A2, NR4A3, NR5A1, NR5A2, NR6A1, NRF1, NRL, NTRK1, NUCKS1, OLIG2, ONECUT1, ONECUT2, ONECUT3, OPRD1, OTULIN, OTX1, OTX2, OVOL1, OVOL2, OVOL3, PA2G4, PARK7, PARP10, PAX3, PAX6, PAX7, PAX8, PAXBP1, PBX1, PCGF6, PDX1, PEG3, PELI1, PEX14, PFDN1, PGBD1, PGR, PHB1, PHB2, PHF5A, PHOX2A
- PHOX2B, PHTF1, PIAS2, PIDD1, PIM1, PINK1, PITX1, PITX2, PKHD1, PKNOX1, PLA2G10, PLA2G1B, PLAG1, PLAGL1, PLAGL2, PLPP3, PLSCR1, POU1F1, POU2F1, POU2F2, POU2F3, POU3F1, POU3F2, POU3F3, POU4F1, POU4F2, POU4F3, POU5F1B, POU5F2, POU6F1, POU6F2, PPARA, PPARD, PPARG, PPARGC1A, PPARGC1B, PPP2R5B, PPP3CA, PPRC1, PRAM1, PRDM1, PRDM15, PRDM2, PRDM5, PRDX3, PRKCB, PRKCH, PRKCI, PRKCQ, PRKCZ
- PRKD1, PRKD2, PRKN, PRMT2, PRNP, PROX1, PRRX2, PSMA6, PSMD10, PTCH1, PTEN, PTGIS, PTH, PTTG1, PURA, PYCARD, PYDC1, PYDC2, QRICH1, RAB7B, RAI1, RARA, RARG, RAX, RB1, RBCK1, RBPJ, RBPJL, RCAN1, RCOR2, RCOR3, REL, RELA, RELB, RELN, REST, REXO4, RFX1, RFX2, RFX3, RFX4, RFX5, RFX6, RFX7, RFXANK, RFXAP, RGCC, RHEBL1, RHOXF1, RIGI
- RIPK1, RIPK2, RIPK3, RIPK4, RLIM, RNF2, RNF25, RNF31, RNF4, RNF41, RORA, RORB, RORC, RPS27A, RPS6KA4, RPS6KA5, RREB1, RUNX1, RUNX1T1, RUNX2, RUNX3, RWDD3, RXRA, RXRG, S100A12, S100A8, S100A9, SALL1, SALL4, SATB1, SAV1, SCAND1, SCAND2P, SCMH1, SCML1, SCML2, SCRT2, SETD6, SFRP4, SFRP5, SFTPB, SGK1, SGK3, SHH, SHOX, SIGIRR, SIK1, SIM1, SIM2, SIRT1
- SIVA1, SIX1, SIX2, SIX3, SIX6OS1, SKI, SKIL, SKOR1, SKOR2, SLC26A3, SLC2A4RG, SLC30A9, SMAD1, SMAD2, SMAD3, SMAD4, SMAD7, SMARCA4, SMARCB1, SMO, SNAI1, SNAI2, SNAI3, SNAPC2, SNAPC4, SNAPC5, SOHLH1, SOHLH2, SOX1, SOX11, SOX12, SOX13, SOX15, SOX17, SOX18, SOX2, SOX21, SOX30, SOX4, SOX5, SOX6, SOX7, SOX9, SP1, SP100, SP140, SP2, SP3, SP4, SPDEF
- SPHK1, SPI1, SPIB, SPIC, SPZ1, SREBF1, SREBF2, SRF, SRY, SSBP2, SSBP3, SSBP4, ST18, STAG1, STAT1, STAT3, STAT4, STAT5A, STAT5B, STAT6, STK16, STK3, STK36, STRN3, SUFU, SUMO1, SUPT4H1, SUPT6H, SYK, TAB1, TAB2, TAB3, TADA2A, TADA2B, TADA3, TAF1, TAF10, TAF12, TAF13, TAF1B, TAF1L, TAF2, TAF3, TAF4, TAF5, TAF5L, TAF6, TAF7, TAF9B, TAL1
- TAL2, TARDBP, TAX1BP1, TBR1, TBX15, TBX2, TBX21, TBX3, TBX4, TBX5, TBXT, TCEAL1, TCEAL7, TCF12, TCF15, TCF20, TCF21, TCF25, TCF3, TCF4, TCF7L1, TCF7L2, TCFL5, TEAD2, TEF, TERF2IP, TFAM, TFAP2A, TFAP2B, TFAP2C, TFAP2D, TFAP2E, TFAP4, TFCP2, TFCP2L1, TFDP1, TFDP2, TFDP3, TFE3, TFEB, TFEC, TGFB1, TGIF1, TGIF2, THAP12, THRA, THRB, TICAM1, TIRAP, TLR2
- TLR3, TLR4, TLR9, TLX1, TNFAIP3, TNFRSF11A, TNFRSF4, TNFSF11, TNFSF18, TNFSF4, TP53, TP53BP1, TP63, TP73, TRADD, TRAF1, TRAF2, TRAF3, TRAF5, TRAF6, TRAPPC9, TRERF1, TRIB1, TRIM13, TRIM14, TRIM21, TRIM22, TRIM25, TRIM28, TRIM29, TRIM32, TRIM34, TRIM37, TRIM38, TRIM5, TRIM52, TRIM62, TRIM8, TRPS1, TSC22D1, TSC22D2, TSC22D3, TSC22D4, TSHZ1, TSHZ2, TSHZ3, TSSK4, TULP4, TWIST1, TXK
- UBA52, UBB, UBC, UBE2N, UBE2V1, UBN1, UBP1, UFL1, UHRF1, USF1, USF2, USP7, VAV1, VAX1, VAX2, VDR, VEGFA, VGLL1, VGLL3, VSX1, WFS1, WNT1, WNT10B, WNT2, WNT3A, WNT5A, WWP2, XBP1, XCL1, YBX1, YBX3, YEATS4, YY1, ZBED1, ZBED10P, ZBED4, ZBED5, ZBED6, ZBTB11, ZBTB14, ZBTB16, ZBTB17, ZBTB18, ZBTB25, ZBTB38, ZBTB4, ZBTB48, ZC3H12A, ZC3H8, ZEB1
- ZEB2, ZFAT, ZFHX3, ZFP1, ZFP14, ZFP2, ZFP28, ZFP3, ZFP30, ZFP36L1, ZFP36L2, ZFP37, ZFP42, ZFP69B, ZFP82, ZFPM1, ZFPM2, ZFX, ZFY, ZGLP1, ZGPAT, ZHX1, ZHX2, ZHX3, ZIC1, ZIC2, ZIC3, ZIK1, ZIM2, ZIM3, ZKSCAN1, ZKSCAN2, ZKSCAN3, ZKSCAN4, ZKSCAN5, ZKSCAN7, ZKSCAN8, ZMYM1, ZMYM2, ZMYM3, ZMYM4, ZMYM5, ZMYM6, ZNF112, ZNF117, ZNF12, ZNF121, ZNF131, ZNF132, ZNF133
- ZNF134, ZNF135, ZNF137P, ZNF140, ZNF146, ZNF148, ZNF154, ZNF155, ZNF157, ZNF16, ZNF165, ZNF174, ZNF175, ZNF18, ZNF182, ZNF189, ZNF19, ZNF197, ZNF200, ZNF202, ZNF205, ZNF207, ZNF211, ZNF213, ZNF215, ZNF217, ZNF219, ZNF223, ZNF224, ZNF225, ZNF226, ZNF227, ZNF23, ZNF234, ZNF235, ZNF239, ZNF24, ZNF250, ZNF254, ZNF256, ZNF26, ZNF260, ZNF263, ZNF267, ZNF274, ZNF28, ZNF280B, ZNF280C, ZNF280D, ZNF281
- ZNF284, ZNF286A, ZNF286B, ZNF292, ZNF3, ZNF30, ZNF300, ZNF304, ZNF317, ZNF320, ZNF322, ZNF334, ZNF33A, ZNF33B, ZNF341, ZNF345, ZNF35, ZNF350, ZNF354A, ZNF354B, ZNF354C, ZNF355P, ZNF367, ZNF37A, ZNF382, ZNF383, ZNF391, ZNF394, ZNF396, ZNF397, ZNF418, ZNF419, ZNF420, ZNF429, ZNF431, ZNF432, ZNF436, ZNF438, ZNF444, ZNF446, ZNF449, ZNF45, ZNF451, ZNF454, ZNF461, ZNF470, ZNF471, ZNF480, ZNF483, ZNF484
- ZNF490, ZNF493, ZNF496, ZNF500, ZNF501, ZNF514, ZNF516, ZNF518A, ZNF518B, ZNF528, ZNF532, ZNF534, ZNF536, ZNF540, ZNF541, ZNF542P, ZNF544, ZNF546, ZNF548, ZNF549, ZNF551, ZNF552, ZNF561, ZNF564, ZNF565, ZNF567, ZNF568, ZNF570, ZNF571, ZNF573, ZNF577, ZNF583, ZNF584, ZNF585A, ZNF585B, ZNF586, ZNF587B, ZNF600, ZNF605, ZNF606, ZNF607, ZNF611, ZNF613, ZNF615, ZNF616, ZNF621, ZNF624, ZNF628, ZNF629, ZNF630
- ZNF639, ZNF641, ZNF649, ZNF655, ZNF658, ZNF660, ZNF675, ZNF677, ZNF681, ZNF696, ZNF699, ZNF7, ZNF71, ZNF711, ZNF728, ZNF74, ZNF746, ZNF750, ZNF75D, ZNF770, ZNF772, ZNF773, ZNF780A, ZNF780B, ZNF782, ZNF789, ZNF79, ZNF790, ZNF792, ZNF793, ZNF8, ZNF808, ZNF81, ZNF814, ZNF816, ZNF821, ZNF829, ZNF83, ZNF831, ZNF835, ZNF836, ZNF837, ZNF841, ZNF85, ZNF879, ZNF880, ZNF883, ZNF888, ZNF90, ZNF91
- ZNF92, ZNF93, ZRANB2, ZSCAN1, ZSCAN10, ZSCAN12, ZSCAN16, ZSCAN18, ZSCAN2, ZSCAN20, ZSCAN21, ZSCAN22, ZSCAN23, ZSCAN25, ZSCAN26, ZSCAN29, ZSCAN30, ZSCAN32, ZSCAN4, ZSCAN5A, ZSCAN5B, ZSCAN5C, ZSCAN5DP, ZSCAN9, ZXDA, ZXDC